A lipid-related gene of Mus musculus (LIPID MAPS Proteome Database).

EC Number: 1.3.8.9
Summary: This gene encodes a homodimeric mitochondrial flavoprotein and is a member of the acyl-CoA dehydrogenase family. Members of this family catalyze the first step of fatty acid beta-oxidation, forming a C2-C3 trans-double bond in a FAD-dependent reaction. As beta-oxidation cycles through its four steps, each member of the acyl-CoA dehydrogenase family works at an optimum fatty acid chain-length. This enzyme has its optimum length between C16- and C20-acylCoA and localizes to the inner mitochondrial membrane (unlike related acyl-CoA dehydrogenases). In mice, deficiency of this gene can cause ventricular arrhythmias as well as fasting and cold intolerance. [provided by RefSeq, Nov 2012]
Catalytic Activity: A very-long-chain acyl-CoA + electron-transfer flavoprotein = a very-long-chain trans-2,3-dehydroacyl-CoA + reduced electron-transfer flavoprotein.
Cofactor: Name=FAD; Xref=ChEBI:CHEBI:57692;
Function: Active toward esters of long-chain and very long chain fatty acids such as palmitoyl-CoA, mysritoyl-CoA and stearoyl-CoA. Can accommodate substrate acyl chain lengths as long as 24 carbons, but shows little activity for substrates of less than 12 carbons (By similarity). {ECO:0000250}.
Pathway: Lipid metabolism; mitochondrial fatty acid beta- oxidation.
Ptm: S-nitrosylation at Cys-238 in liver improves catalytic efficiency. {ECO:0000269 PubMed:23281369}.
Similarity: Belongs to the acyl-CoA dehydrogenase family. {ECO:0000305}.
Subcellular Location: Mitochondrion inner membrane.
Subunit: Homodimer. {ECO:0000250}.
KEGG pathways: Fatty acid degradation
Reactome pathways: XBP1(S) activates chaperone genes
GO function: acyl-CoA dehydrogenase activity (IEA); flavin adenine dinucleotide binding (IEA)
GO process: epithelial cell differentiation (IEA); fatty acid beta-oxidation using acyl-CoA dehydrogenase (IMP); negative regulation of fatty acid biosynthetic process (IMP); negative regulation of fatty acid oxidation (IMP); regulation of cholesterol metabolic process (IMP); temperature homeostasis (IMP)
GO component: mitochondrial inner membrane (IEA); mitochondrial nucleoid (IEA); mitochondrion (IDA); nucleolus (IEA)
Domains: Acyl-CoA dehydrogenase, conserved site; Acyl-CoA dehydrogenase/oxidase C-terminal; Acyl-CoA dehydrogenase/oxidase, N-terminal; Acyl-CoA dehydrogenase/oxidase, N-terminal and middle domain; Acyl-CoA oxidase/dehydrogenase, central domain

Name of this entry: Acadvl, acyl-Coenzyme A dehydrogenase, very long chain (Mus musculus).